iECNA114_1301: Glycine and Serine Metabolism
Organism: Escherichia coli NA114
14 reactions and 14 genes.
The model file names no subsystems; reactions are grouped by the subsystem or pathway that their identifiers have in BiGG, VMH, KEGG or MetaCyc, so a group may be only a fragment of its pathway.

reaction | equation | compartment | EC | gene rule | PMID
DSERDHr: D-serine dehydrogenase | NADP+ + D-Serine ⇌ 2-Aminomalonate semialdehyde + H+ + NADPH | cytosol | - | ydfG [ECNA114_1620] | -
LSERDHr: L-serine dehydrogenase | NADP+ + L-Serine ⇌ 2-Aminomalonate semialdehyde + H+ + NADPH | cytosol | 1.1.1.276 | ydfG [ECNA114_1620] | -
GLYCK2: Glycerate kinase | ATP + (R)-Glycerate → D-Glycerate 2-phosphate + ADP + H+ | cytosol | 2.7.1.31, 2.7.1.165 | yhaD [ECNA114_3205] | -
MTRPOX: N-methyltryptophan oxidase | N-Methyltryptophan + H2O + O2 → Formaldehyde + Hydrogen peroxide + L-Tryptophan | cytosol | 1.5.3.2 | solA [ECNA114_1117] | -
PGCD: Phosphoglycerate dehydrogenase | 3-Phospho-D-glycerate + NAD+ → 3-Phosphohydroxypyruvate + H+ + NADH | cytosol | 1.1.1.95 | serA [ECNA114_2955] | -
PSERT: Phosphoserine transaminase | 3-Phosphohydroxypyruvate + L-Glutamate → 2-Oxoglutarate + O-Phospho-L-serine | cytosol | 2.6.1.52 | serC [ECNA114_0939] | -
PSP_L: Phosphoserine phosphatase (L-serine) | H2O + O-Phospho-L-serine → Phosphate + L-Serine | cytosol | 3.1.3.3 | serB [ECNA114_4629] | -
GHMT2r: Glycine hydroxymethyltransferase, reversible | L-Serine + 5,6,7,8-Tetrahydrofolate ⇌ Glycine + H2O + 5,10-Methylenetetrahydrofolate | cytosol | 2.1.2.1 | glyA [ECNA114_2624] | -
GLYAT: Glycine C-acetyltransferase | Acetyl-CoA + Glycine ⇌ L-2-Amino-3-oxobutanoate + CoA | cytosol | 2.3.1.29, 2.3.1.37 | kbl [ECNA114_3771] | -
SERD_L: L-serine deaminase | L-Serine → Ammonium + Pyruvate | cytosol | 4.3.1.15, 4.3.1.19, 4.3.1.17 | tdcG [ECNA114_4347] or sdaA [ECNA114_1859] or sdaA [ECNA114_1859] or tnaA [ECNA114_3857] | -
PSP_Lpp: Phospho-L-serine phosphatase (periplasmic) | H2O + O-Phospho-L-serine → Phosphate + L-Serine | periplasm | 3.1.3.3 | aphA [ECNA114_4227] | -
SARCOX: Sarcosine oxidase | H2O + O2 + Sarcosine → Formaldehyde + Glycine + Hydrogen peroxide | cytosol | 1.5.3.1 | solA [ECNA114_1117] | -
SERD_D: D-serine deaminase | D-Serine → Ammonium + Pyruvate | cytosol | 4.3.1.18 | dsdA [ECNA114_2448] | -
THRD: L-threonine dehydrogenase | NAD+ + L-Threonine → L-2-Amino-3-oxobutanoate + H+ + NADH | cytosol | 1.1.1.103 | tdh [ECNA114_3770] | -